Functional roles, each with the reactions it catalyses.

Substrate-specific component BioY of biotin ECF transporter
  H2O [inside] + ATP [inside] + BIOT [outside] => ADP [inside] + Phosphate [inside] + H+ [inside] + BIOT [inside] (rxn05223)
Substrate-specific component RibU of riboflavin ECF transporter
  H+ [outside] + Riboflavin [outside] <=> H+ [inside] + Riboflavin [inside] (rxn05645)
Substrate-specific component TrpP of tryptophan ECF transporter
  L-Tryptophan [outside] + H+ [outside] <=> L-Tryptophan [inside] + H+ [inside] (rxn05663)

Name of this SEED subsystem: ECF S-components - Experimental